OptFlux repository model iCyn731: arsenic detoxification (mammals)
Organism: an organism that the file does not name
2 reactions and 2 genes.
The model file names no subsystems; reactions are grouped by the subsystem or pathway that their identifiers have in BiGG, VMH, KEGG or MetaCyc, so a group may be only a fragment of its pathway.

- Arsenite [cytosol] => Arsenite [periplasm]. arsenite transporter via uniport, encoded by Cyan7425_0667 or Cyan7425_5261.
- Arsenite [extracellular] <=> Arsenite [periplasm]. arsenite transport via diffusion (extracellular to periplasm), no gene assigned.